Relations between molecules in a Homo sapiens pathway from HumanCyc.
These relations were computed from reaction records, so a cited paper may support only one of the underlying steps.

- CDA catalyses a step that precedes the step catalysed by TYMP [PMID 7284378, 7923172]; UPP1 [PMID 7488099, 7923172, 9850074, 12849978, 15689149, 19291308]; UPP2 [PMID 6087295, 7488099, 7923172, 8001985, 8422236, 9305963 and 7 more].
- 2'-deoxycytidine is consumed under control of CDA [PMID 7923172, 8001985, 8422236, 14744791, 15087440, 15689149].
- 2'-deoxyuridine is consumed under control of TYMP [PMID 7284378]; UPP1 [PMID 7488099, 9850074, 12849978, 19291308]; UPP2 [PMID 6087295, 7488099, 9305963, 11278417, 12849978, 19291308].
- thymidine is consumed under control of TYMP [PMID 718961, 1590793, 7028324, 7284378, 9693094, 11103787].
- hydrogenphosphate is consumed under control of TYMP [PMID 1590793, 7284378]; UPP1 [PMID 7488099, 9850074, 12849978, 19291308]; UPP2 [PMID 7488099, 12849978, 19291308].
- 2'-deoxycytidine is used to produce 2'-deoxyuridine, ammonium [PMID 7923172, 8001985, 8422236, 14744791, 15087440, 15689149].
- 2'-deoxyuridine is used to produce uracil [PMID 1590793, 6087295, 7284378, 7488099, 9305963, 11278417 and 3 more]; 2-deoxy-alpha-D-ribose 1-phosphate(2-).
- uracil is used to produce 2'-deoxyuridine [PMID 1590793, 6087295, 7284378, 7488099, 9305963, 11278417 and 3 more].
- thymidine is used to produce thymine [PMID 718961, 1590793, 7028324, 7284378, 9693094, 14725767]; 2-deoxy-alpha-D-ribose 1-phosphate(2-).
- thymine is used to produce thymidine [PMID 718961, 1590793, 7028324, 7284378, 9693094, 14725767].
- 2-deoxy-alpha-D-ribose 1-phosphate(2-) is used to produce 2'-deoxyuridine, thymidine.
- CDA controls production of 2'-deoxyuridine, ammonium [PMID 7923172, 8001985, 8422236, 14744791, 15087440, 15689149].
- TYMP controls production of uracil [PMID 7284378]; thymine [PMID 718961, 1590793, 7028324, 7284378, 9693094, 11103787]; 2-deoxy-alpha-D-ribose 1-phosphate(2-) [PMID 1590793, 7284378].
- UPP1 controls production of uracil [PMID 7488099, 9850074, 12849978, 19291308]; 2-deoxy-alpha-D-ribose 1-phosphate(2-) [PMID 9850074].
- UPP2 controls production of uracil [PMID 6087295, 7488099, 9305963, 11278417, 12084455, 12849978 and 1 more]; 2-deoxy-alpha-D-ribose 1-phosphate(2-) [PMID 12849978].
- 2'-deoxyuridine reacts with hydrogenphosphate [PMID 1590793, 6087295, 7284378, 7488099, 9305963, 11278417 and 3 more].
- Each of uracil, thymine reacts with 2-deoxy-alpha-D-ribose 1-phosphate(2-).
- thymidine reacts with hydrogenphosphate [PMID 718961, 1590793, 7028324, 7284378, 9693094, 14725767].

Genes (4): CDA, TYMP, UPP1, UPP2
Small molecules (8): 2'-deoxycytidine; 2'-deoxyuridine; 2-deoxy-alpha-D-ribose 1-phosphate(2-); ammonium; hydrogenphosphate; thymidine; thymine; uracil

Pathway: pyrimidine deoxyribonucleosides degradation